3'-iodo-L-thyronine + iodide + A + H(+) = 3,3'-diiodo-L-thyronine + AH2
Rhea reaction RHEA:83779

Left side:
- 3'-iodo-L-thyronine [3'-iodo-L-thyronine zwitterion]: CHEBI:232695; formula C15H14INO4, charge 0; SMILES [NH3+][C@@H](Cc1ccc(Oc2ccc(O)c(I)c2)cc1)C(=O)[O-]
- iodide: CHEBI:16382; formula I, charge -1; SMILES [I-]
- A [hydrogen acceptor]: CHEBI:13193; formula R, charge 0; SMILES *
- H(+) [hydron]: CHEBI:15378; formula H, charge 1; SMILES [H+]
Right side:
- 3,3'-diiodo-L-thyronine [3,3'-diiodo-L-thyronine zwitterion]: CHEBI:176514; formula C15H13I2NO4, charge 0; SMILES [NH3+][C@@H](Cc1ccc(Oc2ccc(O)c(I)c2)c(I)c1)C(=O)[O-]
- AH2 [hydrogen donor]: CHEBI:17499; formula H2R, charge 0; SMILES [H]*[H]
Reaction SMILES (left to right): [NH3+][C@@H](CC1=CC=C(OC2=CC=C(O)C(I)=C2)C=C1)C(=O)[O-].[I-].*.[H+]>>[NH3+][C@@H](CC1=CC=C(OC2=CC(I)=C(O)C=C2)C(I)=C1)C(=O)[O-].[H]*[H]
Status: approved, chemically balanced.
Cross-references: MetaCyc RXN-12032

Enzymes curated in Swiss-Prot (10 proteins, 10 organisms):
- Homo sapiens (Human): DIO3, Thyroxine 5-deiodinase (P55073; physiological direction right-to-left; experimental; PMID:18821722)
- Aquarana catesbeiana (American bullfrog) (Rana catesbeiana): dio3, Thyroxine 5-deiodinase (P49898; physiological direction right-to-left; by similarity)
- Bos taurus (Bovine): DIO3, Thyroxine 5-deiodinase (Q5I3B1; physiological direction right-to-left; by similarity)
- Gallus gallus (Chicken): DIO3, Thyroxine 5-deiodinase (O42412; physiological direction right-to-left; by similarity)
- Mus musculus (Mouse): Dio3, Thyroxine 5-deiodinase (Q91ZI8; physiological direction right-to-left; by similarity)
- Ovis aries (Sheep): DIO3, Thyroxine 5-deiodinase (Q6DN07; physiological direction right-to-left; by similarity)
- Rattus norvegicus (Rat): Dio3, Thyroxine 5-deiodinase (P49897; physiological direction right-to-left; by similarity)
- Sparus aurata (Gilthead sea bream): dio3, Thyroxine 5-deiodinase (A7YD35; physiological direction right-to-left; by similarity)
- Sus scrofa (Pig): DIO3, Thyroxine 5-deiodinase (Q6QN11; physiological direction right-to-left; by similarity)
- Xenopus laevis (African clawed frog): dio3, Thyroxine 5-deiodinase (P49899; physiological direction right-to-left; by similarity)

Literature: PMID:18821722
